# AT3G15510 regulon

Organism: Arabidopsis thaliana
Source: ATRM (Arabidopsis Transcriptional Regulatory Map)

Activated targets (1):
- ATGLX1 (AT1G11840), glyoxalase/bleomycin resistance protein/dioxygenase superfamily protein: PMID 16359384

Repressed targets (1):
- LKR (AT4G33150), lysine-ketoglutarate reductase/saccharopine dehydrogenase bifunctional enzyme: PMID 16359384

Regulator gene: NAC domain containing protein 2
